Pathway figure: Proposed model for a novel p53-independent, promyelocytic leukaemia (PML)-dependent, regulatory pathway of epidermal growth factor receptor (EGFR) by E1A in head and neck squamous cell carcinoma (HNSCC) cells
Paper: PML involvement in the p73-mediated E1A-induced suppression of EGFR and induction of apoptosis in head and neck cancers. P Klanrit, et al. Oncogene. ;28(39):3499-3512. PMC2882231, F6
Text mining of the figure suggests these Homo sapiens genes: EGFR, BBC3, PML, PMAIP1

Caption: Proposed model for a novel p53-independent, promyelocytic leukaemia (PML)-dependent, regulatory pathway of epidermal growth factor receptor (EGFR) by E1A in head and neck squamous cell carcinoma (HNSCC) cells. E1A, through the activation of TAp73 and the induction of PML, suppresses EGFR and consequently induces cell death in EGFR-overexpressing HNSCC cells. Alternatively, E1A- and TAp73-induced apoptosis occurs through the activation of p73 downstream pro-apoptotic targets such as PUMA, Noxa and Bax. Arrow lines indicate inductive activities and dotted lines indicate suppressive activity.
